Organism: Epicoccum nigrum ICMP 19927
Core enzymes: HR-PKS

Genes, in cluster order
- epnA (B5807_07929; OSS48297.1; 2579 aa, -): polyketide synthase EpnA
- epnB (B5807_07930; OSS48491.1; 529 aa, -): glycosyltransferase EpnB
- epnC (B5807_07931; OSS48490.1; 528 aa, -): cytochrome P450 monooxygenase EpnC
- epnD (B5807_07932; OSS48493.1; 577 aa, +): major facilitator superfamily transporter EpnD

References: PMID 32527544, doi:10.1016/j.bmcl.2020.127242

The cluster makes epipyrone A (FunBGCs FBGC00622).